An enzyme class
Reactions measured:
- H2O + N2-Succinyl-L-glutamate <-> L-Glutamate + Succinate
- H2O + Pantetheine <-> Cysteamine + (R)-Pantothenate
- NH3 + Maleate <-> H2O + Maleamate
- H2O + UDP-3-O-(3-hydroxytetradecanoyl)-N-acetylglucosamine <-> Acetate + UDP-3-O-(3-hydroxytetradecanoyl)-D-glucosamine
- H2O + N-(5'-Phospho-D-1'-ribulosylformimino)-5-amino-1-(5''-phospho-D-ribosyl)-4-imidazolecarboxamide <-> 1-(5'-Phosphoribosyl)-5-amino-4-imidazolecarboxamide + 5'-Phospho-D-1-ribulosylformimine
- H2O + N2-Acetyl-L-lysine <-> L-Lysine + Acetate
- H2O + Acetylhistone <-> Acetate + Histone
- H2O + N-Succinyl-L-methionine <-> L-Methionine + Succinate
- H2O + N-Succinyl-glycine <-> Glycine + Succinate
- H2O + N-Succinyl-L-leucine <-> L-Leucine + Succinate
- H2O + N-Succinyl-L-threonine <-> L-Threonine + Succinate
- H2O + N-Succinyl-L-phenylalanine <-> L-Phenylalanine + Succinate
- H2O + N-Succinyl-L-tryptophan <-> L-Tryptophan + Succinate
- H2O + N-Succinyl-L-glutamine <-> L-Glutamine + Succinate
- H2O + N-Succinyl-L-alanine <-> L-Alanine + Succinate
- H2O + N-Succinyl-L-histidine <-> L-Histidine + Succinate
- H2O + N-Succinyl-L-isoleucine <-> L-Isoleucine + Succinate
- H2O + N-Succinyl-L-valine <-> L-Valine + Succinate
- H2O + N-Succinyl-L-serine <-> L-Serine + Succinate
- H2O + N-Succinyl-L-arginine <-> L-Arginine + Succinate
- H2O + D-Phenylalaninamide <-> NH3 + D-Phenylalanine
- H2O + D-Tyrosinamide <-> NH3 + D-Tyrosine
- H2O + D-Tryptophanamide <-> NH3 + D-Tryptophan
- H2O + N-Acetyl-alpha-D-glucosaminyl L-malate <-> Acetate + alpha-D-Glucosaminyl L-malate
- H2O + N-Acetylglucosamine malate <-> Acetate + Glucosamine malate
- H2O + N-Acetyl-D-glucosamine <-> Acetate + D-Glucosamine
- H2O + Bacillithiol <-> Cysteine + Glucosamine malate
- H2O + Bacillithiol-S-bimane <-> Glucosamine malate + S-Bimanylcysteine
- NAD+ + Malonyl-protein <-> Nicotinamide + Protein + O-Malonyl-ADP-ribose
- NAD+ + Succinyl-protein <-> Nicotinamide + Protein + O-Succinyl-ADP-ribose
- H2O + O-Acetyl-ADP-ribose <-> Acetate + ADPribose
- H2O + O-Propionyl-ADP-ribose <-> Propanoate + ADPribose
- H2O + O-Butyryl-ADP-ribose <-> Butanoate + ADPribose
- H2O + 4-Aminobenzoyl glutamate <-> Glutamate + 4-Aminobenzoate

EC 3.5.1, In linear amides (SABIO-RK enzyme)
Class: Hydrolases > Acting on carbon-nitrogen bonds, other than peptide bonds > In linear amides